Pathway figure: The applied conditions on the expression of central metabolism genes
Paper: The primary transcriptome of the fast-growing cyanobacterium Synechococcus elongatus UTEX 2973. Xiaoming Tan, et al. Biotechnol Biofuels. 2018;11:218. PMC6091082, F3
Possible Homo sapiens genes, matched automatically to the figure's text: EDA, TKT, AA1, GIP, PML, ART1, SDHA, ADO, FAS, RPE, AMT

Caption: Effects of the applied conditions on the expression of central metabolism genes. The log2-fold change (Log2FC) is shown for each gene under dark, high-light and high-temperature conditions in this order on heat maps. The association of distinct genes to different pathways is color coded as follows. Carbon assimilation: dark green; OPP pathway: light green; gluconeogenesis, sucrose, and glycogen biosynthesis pathways: green; glycolysis: pink; anaplerotic reactions: gold; TCA cycle: red; nitrogen assimilation: dark cyan; and fatty acid, fatty alkanes, and membrane lipid biosynthesis pathways: blue. Abbreviations are listed in Additional file
